# ESR2-PRMT2 complex

Organism: Homo sapiens
Source: CORUM
Cell line: in vitro
Purification: gst pull down
Reference: PMID 12039952

The presence of the ligand estrogen does not significantly affect the interaction between PRMT2 and estrogen receptor beta (ESR2).

Subunits (2):
- ESR2 (estrogen receptor 2): Estrogen receptor beta
- PRMT2 (protein arginine methyltransferase 2): Protein arginine N-methyltransferase 2

Functions: nucleus
